Reaction: Phosphatidate, yeast-specific (MNXM90650) [side 1] = Phosphatidate, yeast-specific (MNXM90650) [side 2]
Mass and charge balanced. Transport between compartments.

The same reaction in each source database:
- ModelSEED: Phosphatidate, yeast-specific [inside] = Phosphatidate, yeast-specific [outside]

Names: phosphatidate reversible transport, mitochondrial, yeast-specific; PAtm_SC; phosphatidate reversible transport, yeast-specific

Source identifiers: ModelSEED rxn09726
MetaNetX MNXR136114
